RHEA:63160: N-(15Z-tetracosenoyl)-taurine + H2O = (15Z)-tetracosenoate + taurine

Left side:
- N-(15Z-tetracosenoyl)-taurine [N-nervonoyltaurine(1−)]: CHEBI:146198; formula C26H50NO4S, charge -1; SMILES CCCCCCCC/C=C\CCCCCCCCCCCCCC(=O)NCCS(=O)(=O)[O-]
- H2O [water]: CHEBI:15377; formula H2O, charge 0; SMILES O
Right side:
- (15Z)-tetracosenoate: CHEBI:32392; formula C24H45O2, charge -1; SMILES CCCCCCCC/C=C\CCCCCCCCCCCCCC(=O)[O-]
- taurine [taurine zwitterion]: CHEBI:507393; formula C2H7NO3S, charge 0; SMILES [NH3+]CCS(=O)(=O)[O-]
Reaction SMILES (left to right): CCCCCCCC/C=C\CCCCCCCCCCCCCC(=O)NCCS(=O)(=O)[O-].[H]O[H]>>CCCCCCCC/C=C\CCCCCCCCCCCCCC(=O)[O-].[NH3+]CCS(=O)(=O)[O-]
Status: approved, chemically balanced.
Specific form of: an N-fatty acyl-taurine + H2O = taurine + a fatty acid (RHEA:63152)

Enzymes curated in Swiss-Prot (4 proteins, 4 organisms):
- Homo sapiens (Human): FAAH, Fatty-acid amide hydrolase 1 (O00519; physiological direction left-to-right; by similarity)
- Mus musculus (Mouse): Faah, Fatty-acid amide hydrolase 1 (O08914; physiological direction left-to-right; curator inference; PMID:15533037)
- Rattus norvegicus (Rat): Faah, Fatty-acid amide hydrolase 1 (P97612; physiological direction left-to-right; by similarity)
- Sus scrofa (Pig): FAAH, Fatty-acid amide hydrolase 1 (Q9TUI8; physiological direction left-to-right; by similarity)

Literature: PMID:15533037
